Isoaspartyl peptidase/L-asparaginase (ASRGL1, UniProt Q7L266)

Organism: Homo sapiens
EC: 3.4.19.5; 3.5.1.1

Function:
Has both L-asparaginase and beta-aspartyl peptidase activity. May be involved in the production of L-aspartate, which can act as an excitatory neurotransmitter in some brain regions. Is highly active with L-Asp beta-methyl ester. Besides, has catalytic activity toward beta-aspartyl dipeptides and their methyl esters, including beta-L-Asp-L-Phe, beta-L-Asp-L-Phe methyl ester (aspartame), beta-L-Asp-L-Ala, beta-L-Asp-L-Leu and beta-L-Asp-L-Lys. Does not have aspartylglucosaminidase activity and is inactive toward GlcNAc-L-Asn. Likewise, has no activity toward glutamine.

Reactions catalysed:
L-Asparagine + Water <=> L-Aspartic acid + Ammonia
L-Asparagine + Water => L-Aspartic acid + Ammonia